Activation of Smo ( Hedgehog signaling pathway )

Organism: Drosophila melanogaster
Source: INOH (Pathway Commons 12)

References, PMID: 16596340, 15803137

Steps in order:

Step 1. Phosphorylation reaction
Reaction: Smo => Smo {phosphorylated at 667, phosphorylated at 740, phosphorylated at 687}
Location: endosome
Catalyst: PKA catalytic subunit (Pka-C1) [cytoplasm]
References, PMID: 15616566, 16596340, 15803137, 18379584, 16339192
Follows, from another pathway: Signaling without Hh ( Hedgehog signaling pathway )
Next: step 2

Step 2. Phosphorylation reaction
Reaction: Smo {phosphorylated at 740, phosphorylated at 687, phosphorylated at 667} => Smo {phosphorylated at 693, phosphorylated at 690, phosphorylated at 673, phosphorylated at 670, phosphorylated at 740, phosphorylated at 687, phosphorylated at 667, phosphorylated at 746, phosphorylated at 743}
Location: endosome
Catalyst: CK1 (dco) [cytosol]
References, PMID: 15616566, 16596340, 15803137
Next: step 3

Step 3. Translocation
Reaction: Smo {phosphorylated at 743, phosphorylated at 693, phosphorylated at 690, phosphorylated at 673, phosphorylated at 670, phosphorylated at 740, phosphorylated at 687, phosphorylated at 667, phosphorylated at 746} [endosome] => Smo {phosphorylated at 746, phosphorylated at 743, phosphorylated at 693, phosphorylated at 690, phosphorylated at 673, phosphorylated at 670, phosphorylated at 740, phosphorylated at 687, phosphorylated at 667} [plasma membrane (integral to plasma membrane)]
References, PMID: 16596340, 15803137, 18379584

Participating genes (3): Pka-C1, dco, smo